Organism: Escherichia coli (strain K12 / MC4100 / BW2952)

Sub-pathway: protoheme from protoporphyrin-IX
Step 1 of 1: Ferrochelatase, gene hemH (BWG_0356), UniProt C4ZUS9, EC 4.98.1.1
  heme b + 2 H(+) = protoporphyrin IX + Fe(2+) [RHEA:22584]
  Location: Cytoplasm
  Evidence for the pathway: by sequence model

Pathway: protoheme biosynthesis (porphyrin-containing compound metabolism) in Escherichia coli (strain K12 / MC4100 / BW2952).
